Type: protein
Organism: Homo sapiens

Curated causal relations that act on it:
- CTNNB1 (Catenin beta-1) up-regulates [this protein] by binding.
  Evidence (PMID 16510874; Homo sapiens): The beta-cat c-terminal activation domain associates with [this protein]/tip60 and mixed-lineage-leukemia (mll1/mll2) set1-type chromatin-modifying complexes in vitro, and we show that beta-cat promotes h3k4 trimethylation at the c-myc gene in vivo.

Regulated entity: TRRAP
Identifier: Q9Y4A5
Protein name: Transformation/transcription domain-associated protein